Automatic matches of the figure's words to Homo sapiens gene names (unchecked): TLR3, TRAF3, IRF3, TH

Caption: ORF8-binding proteins and their interactors in the “Human Papillomavirus Infection” pathway. Within the endosome of the host cells, dsRNA from the infected RNA virus, SARS-CoV-2 triggers the “toll-like receptor signaling pathway”. PVR-interacting protein: TRIF (Class 1) and IL17RA-interacting protein TRAF3 (Class 2) are involved in this pathway. The host cells respond and produce IFN-β to activate the “inhibition of antiviral infection”. Integrin signaling acts as a negative regulator of the “toll-like receptor signaling pathway” to regulate the IFN-β-mediate innate immune response. PLOD2, COL6A1, LOX, and PVR-interacting proteins: ECM (Class1 and Class 2), ITGB-1, and PVR-interacting proteins: ITGA (Class 2) and ITGB (Class 2) are involved in this integrin pathway. See for a depiction of the entire pathway. The background color indicates the class of the phylogenetic cluster, as shown in . The proteins that interact with PLOD2, PVR, ITGB1, or IL17RA are indicated with gold, light purple, smoke blue, or brilliant blue text color, respectively. See for detailed information on mapped colors.
Paper: In silico Analysis of SARS-CoV-2 ORF8-Binding Proteins Reveals the Involvement of ORF8 in Acquired-Immune and Innate-Immune Systems. Hisashi Takatsuka, et al. Front Med (Lausanne). 2022;9:824622. PMC8844466, F6
Pathway figure: In silico Analysis of SARS-CoV-2 ORF8-Binding Proteins Reveals the Involvement of ORF8 in Acquired-Immune and Innate-Immune Systems
